Caption: Schematic presentation of proposed effects of ER agonists and CA inhibition on metabolism. Imbedded graphs show metabolite concentration changes following acetazolamide, 17β-estradiol and ferulic acid treatment in MCF10A, MCF7 and MCF7HER2 relative to untreated controls in the same cell lines. Horizontal dotted line in each graph shows a value of 1 (relative effect value in untreated cells). Dashed arrowed lines show indirect (through several steps in the pathway) connection between metabolites; solid arrowed lines show direct pathway connection between metabolites. Values are from 3 to 5 independent experiments.
Paper: Metabolic Effect of Estrogen Receptor Agonists on Breast Cancer Cells in the Presence or Absence of Carbonic Anhydrase Inhibitors. Anissa Belkaid, et al. Metabolites. 2016 Jun;6(2):16. PMC4931547, F7
Pathway figure: Schematic presentation of proposed effects of ER agonists and CA inhibition on metabolism
